MOS (v-mos Moloney murine sarcoma viral oncogene homolog)
Signalling relations curated in SPIKE. Organism: Homo sapiens.

Interacts with: FYN [PMID 17474147]